cplx4a (ZFIN:ZDB-GENE-060526-116)
Organism: Danio rerio
Type: Gene Ontology causal activity model

Annotated activities:
- cplx4a acts causally upstream of or within regulation of neurotransmitter secretion [mutant phenotype: PMID 23658160]
Other statements:
- cplx4a (located in terminal bouton) [direct assay: PMID 20809954]